Regulon: PaaR regulon
Species: Variovorax paradoxus S110
Database: RegPrecise 3
Biological process: Phenylacetic acid degradation
Effector: Phenylacetyl-CoA
Regulator family: TetR
Regulator locus tag: Vapar_1240
Regulog: PaaR - Comamonadaceae
Regulator type: Transcription factor
Regulation mode: repressor
Size: 15 genes in 2 operons
Method: comparative genomics reconstruction; positions are relative to the first gene's start codon

Regulated operons:
Operon paaY2-paaR
  Site: ATTGACCGACCGTCCGGTAGAT at -101 (score 5.4)
  paaY2 (Vapar_1239): phenylacetic acid degradation protein PaaY
  paaR (Vapar_1240): Transcriptional regulator of phenylacetic acid degradation, TetR family
Operon paaF-paaY-paaK-paaA-paaB-paaC-paaD-paaE-livK-livH-livM-livF-paaZ
  Sites: TAAAATCTACCGGACGGTCGGT at -52 (score 4.6); ATCTACCGGACGGTCGGTCAAT at -48 (score 5.5)
  paaF (Vapar_1238): Enoyl-CoA hydratase (EC 4.2.1.17)
  paaY (Vapar_1237): thioesterase superfamily protein
  paaK (Vapar_1236): Phenylacetate-coenzyme A ligase (EC 6.2.1.30)
  paaA (Vapar_1235): Phenylacetate-CoA oxygenase, PaaA subunit
  paaB (Vapar_1234): Phenylacetate-CoA oxygenase, PaaB subunit
  paaC (Vapar_1233): Phenylacetate-CoA oxygenase, PaaC subunit
  paaD (Vapar_1232): Phenylacetate-CoA oxygenase, PaaD subunit
  paaE (Vapar_1231): Probable phenylacetic acid degradation NADH oxidoreductase paaE (EC 1.-.-.-)
  livK (Vapar_1230): Putative branched-chain amino acid ABC transporter, substrate-binding component
  livH (Vapar_1229): Putative branched-chain amino acid ABC transporter, permease component
  livM (Vapar_1228): Putative branched-chain amino acid ABC transporter, ATPase component
  livF (Vapar_1227): Putative branched-chain amino acid ABC transporter, permease component 2
  paaZ (Vapar_1226): Aldehyde dehydrogenase (EC 1.2.1.3), PaaZ
